An enzyme

## Reaction
- Adds an alpha-D-arabinofuranosyl group from trans,octacis-decaprenylphospho-beta-D-arabinofuranose at the 5-O-position of the eighth, tenth and twelfth galactofuranose unit of the galactofuranan chain of [beta-D-galactofuranosyl-(1->5)-beta-D-galactofuranosyl-(1->6)]14-beta-D-galactofuranosyl-(1->5)-beta-D-galactofuranosyl-(1->4)-alpha-L-rhamnopyranosyl-(1->3)-N-acetyl-alpha-D-glucosaminyl-diphospho-trans,octacis-decaprenol

## Pathways
- Arabinogalactan biosynthesis - Mycobacterium (map00572)
- Metabolic pathways (map01100)

This enzyme is galactan 5-O-arabinofuranosyltransferase.
EC 2.4.2.46
Class: Transferases > Glycosyltransferases > Pentosyltransferases
Systematic name: galactofuranan:trans,octacis-decaprenylphospho-beta-D-arabinofuranose 5-O-alpha-D-arabinofuranosyltransferase
Also called: AftA; Rv3792

## Comment
- Isolated from Mycobacterium tuberculosis and Corynebacterium glutamicum. These arabinofuranosyl groups form the start of an arabinofuranan chain as part of the of the cell wall in mycobacteria.

## Orthologs
- galactan 5-O-arabinofuranosyltransferase (aftA, K13686)

## History
- EC 2.4.2.46 created 2012

## References
- Alderwick LJ et al. Identification of a novel arabinofuranosyltransferase (AftA) involved in cell wall arabinan biosynthesis in Mycobacterium tuberculosis. J Biol Chem 281:15653-61 (2006) PMID:16595677
